Dermatan sulfate degradation
KEGG network element N00610, Homo sapiens
Type: Reference

Definition
DS -- IDS >> IDUA >> ARSB >> HYAL -> G00872

Steps
1. DS (Dermatan sulfate) is converted or moved to G00872 (DWA-2) by IDS, then IDUA, then ARSB, then HYAL (HYAL1, HYAL2, HYAL3, HYAL4, SPAM1).

Metabolites
Dermatan sulfate (C00426)
G00872

Genes
IDS; iduronate 2-sulfatase (GeneID 3423)
IDUA; iduronidase, alpha-L- (GeneID 3425)
ARSB; arylsulfatase B (GeneID 411)
HYAL1; hyaluronidase 1 (GeneID 3373)
HYAL2; hyaluronidase 2 (GeneID 8692)
HYAL3; hyaluronidase 3 (GeneID 8372)
HYAL4; hyaluronidase 4 (GeneID 23553)
SPAM1; sperm adhesion molecule 1 (GeneID 6677)

Network maps
Glycosaminoglycan degradation (nt06012)

Pathways
Glycosaminoglycan degradation (hsa00531)
